Adrenal steroidogenesis pathway affected by aldosterone synthase inhibitors (ASIs)
Aldosterone Synthase Inhibitors for Resistant Hypertension: Pharmacological Insights – A Systematic Review. Arrigo F. G. Cicero, et al. Drugs. 2025 Aug 30;85(11). PMC12572095, F1

Overview of the adrenal steroidogenesis pathway affected by aldosterone synthase inhibitors (ASIs). ASIs block the activity of cytochrome P450 (CYP)-11B2, the enzyme responsible for the conversion of 11-deoxycorticosterone to corticosterone, corticosterone to 18-hydroxycorticosterone, and ultimately to aldosterone. By inhibiting CYP11B2, ASIs reduce the biosynthesis of aldosterone and its precursors
